Ribonuclease A family
Organism: Homo sapiens
Source: HGNC, mainclass

Members (13):
ANG, RNASE1, RNASE10, RNASE11, RNASE12, RNASE13, RNASE2, RNASE3, RNASE4, RNASE6, RNASE7, RNASE8, RNASE9